# CCT2 (chaperonin containing TCP1 subunit 2)

Organism: Homo sapiens
Source: PhosphoSitePlus regulatory sites

Modified sites with a known effect (1):
- S260 phosphorylation: GSRVRVDsTAKVAEI | domain Cpn60_TCP1 | process: cell growth, altered | note: regulates cell proliferation | PMID 19332537

Protein type: Chaperone
UniProt: P78371
